2,4,5,3',4',5'-hexachlorobiphenyl
Homo sapiens, Comparative Toxicogenomics Database, MeSH C038372

Effects on cell and tissue processes:
- 2,4,5,3',4',5'-hexachlorobiphenyl affects short-chain fatty acid metabolic process, in Feces (PMID 30813950)
- [2,4,5,3',4',5'-hexachlorobiphenyl affects short-chain fatty acid metabolic process] which results in increased abundance of Acetic Acid, in Feces (PMID 30813950)
